Geranylgeranyl diphosphate <=> Cembrene
KEGG reaction R06321

## Equation
Geranylgeranyl diphosphate <=> Cembrene

## Compounds
  Geranylgeranyl diphosphate (C00353, C20H36O7P2)
  Cembrene (C11893, C20H32)

## Substrate-product pairs
  Geranylgeranyl diphosphate / Cembrene (RC02424)

## Pathways
  Diterpenoid biosynthesis (map00904)
  Biosynthesis of secondary metabolites (map01110)

## Comment
  unclear reaction
